Curated chemical-gene interactions, Comparative Toxicogenomics Database
Organism: Homo sapiens

The compound binds to protein:
- ALB (PMID 16404478)

Compound: 9-anthraldehyde (MeSH C073050)
